Reaction class: C1x-C2x:*-*:C1x+C1y-C1x+C2y; C1y-C2y:*-*:C1x+C1z+O2x-C2x+C1z+O2x
KEGG reaction class RC03243 (atom-type changes at the reaction centre, the different atoms and the matched atoms)

Substrate-product pairs:
  Terpendole C / Terpendole K

Reactions:
  Terpendole C <=> Terpendole K (R10382)
